S-adenosyl-L-methionine biosynthesis in Paraburkholderia xenovorans (strain LB400)

Class: Amino-acid biosynthesis

Sub-pathway: S-adenosyl-L-methionine from L-methionine
Step 1 of 1: S-adenosylmethionine synthase, gene metK (Bxeno_A0091), UniProt Q146W0, EC 2.5.1.6
  L-methionine + ATP + H2O = S-adenosyl-L-methionine + phosphate + diphosphate [RHEA:21080]
  Cofactors: Mg(2+), K(+)
  Location: Cytoplasm
  Evidence for the pathway: by sequence model
